cis-vaccenate biosynthesis

Organism: Escherichia coli K-12 MG1655
Source: EcoCyc 27.1

Identifier: PWY-5973
Synonyms: cis vaccenic acid acid biosynthesis
Pathway class: Unsaturated Fatty Acid Biosynthesis
Part of: superpathway of unsaturated fatty acids biosynthesis (E. coli)
Linked pathways: a cis-vaccenoyl-[acp] -> CDP-diacylglycerol biosynthesis II; a palmitoleoyl-[acp] -> palmitoleate biosynthesis I (from (5Z)-dodec-5-enoate); acyl-[acyl-carrier protein] thioesterase pathway; fatty acid elongation -- saturated
Evidence: experimental
References: PMID 6988423, 7002930

Summary:
General Background

The only unsaturated fatty acids found in E. coli, palmitoleate and cis-vaccenate, comprise about one-half the fatty acid content of the organism [PMID 4562402]. The proportion of unsaturated fatty acids is known to increase in E. coli with lower growth temperature. This phenomenon, found in most organisms, that provides a mechanism for adjusting the lipid phase transition of the membrane phospholipids to differing temperatures.

3-oxoacyl-[acyl carrier protein] synthase 2 encoded by fabF is the only enzyme that can catalyze the conversion of palmitoleate to cis-vaccenate, and is believed to play a major role in the thermal regulation of fatty acid composition of the membrane phospholipids of E. coli [PMID 6988423]. 3-oxoacyl-[acyl carrier protein] synthase 2 is one of three β-ketoacyl-ACP synthases (KAS) in E. coli: 3-oxoacyl-[acyl carrier protein] synthase 1, 3-oxoacyl-[acyl carrier protein] synthase 2 and 3-oxoacyl-[acyl carrier protein] synthase 3, encoded by fabB, fabF and fabH, respectively.

It has been shown that 3-oxoacyl-[acyl carrier protein] synthase 2 is more active at low temperatures (relative to the overall rate of fatty acid synthesis) than at high temperatures [PMID 7002930]. This relative increase results in the production of cis-vaccenate rather than palmitoleate. Furthermore, because the former (but not the later) can be incorporated into both positions of sn-glycerol 3-phosphate, the synthesis of diunsaturated phospholipids occurs and the thermotrophic phase transition of the membrane phospholipids is lowered [PMID 6988423].

About This Pathway

The first step in the biosynthesis of cis-vaccenate from palmitoleate is elongation from C16 to C18 with formation of a 3-oxo group, catalyzed by the product of fabF. The next three steps then complete the elongation cycle. These include reduction of the 3-oxo group, dehydration to form the trans-2-enoyl-ACP a cis-vaccen-2-enoyl-[acp], and reduction of the resulting 2,3 double bond to form the acyl-ACP, a cis-vaccenoyl-[acp].

The dehydration step is catalyzed by FabZ. A second dehydratase encoded by fabA prefers substrates with 10-carbon aliphatic chains and does not use unsaturated substrates [PMID 8567624, 8805534]. FabA functions at the branch point between saturated and unsaturated fatty acid biosynthesis (see pathway (5Z)-dodecenoate biosynthesis I).

The identity of the reductase that catalyzes the fourth reaction is likely to be FabI. It has been suggested that FabI is probably the only such reductase that participates in both saturated and unsaturated fatty acid biosynthesis in E. coli [PMID 7592873]. The acyl-ACP (a cis-vaccenoyl-[acp]) formed is utilized for phospholipid biosynthesis (see pathway CDP-diacylglycerol biosynthesis II). In the final reaction, although the function of the TesA thioesterase is unclear, it can potentially liberate the free fatty acid cis-vaccenate.

Reviews: [PMID 15952903], and Cronan, J.E. Jr., and C.O. Rock (2008) "Biosynthesis of Membrane Lipids" EcoSal 3.6.4

Steps:
1. a palmitoleoyl-[acp] + a malonyl-[acp] + H+ => a 3-oxo-cis-vaccenoyl-[acp] + CO2 + a holo-[acyl-carrier protein] (EC 2.3.1.179; 2.3.1.179-RXN)
   enzyme: 3-oxo-cis-vaccenoyl-[acp] synthase, encoded by fabF (b1095); Km a palmitoleoyl-[acp] 216 µM; evidence: experimental, PMID 7002930, 9013860
2. a 3-oxo-cis-vaccenoyl-[acp] + NADPH + H+ => a (R)-3-hydroxy-cis-vaccenoyl-[acp] + NADP+ (EC 1.1.1.100; RXN-9556)
   enzyme: 3-oxo-cis-vaccenoyl-[acp] reductase, encoded by fabG (b1093); evidence: experimental, PMID 14996818
3. a (R)-3-hydroxy-cis-vaccenoyl-[acp] => a cis-vaccen-2-enoyl-[acp] + H2O (EC 4.2.1.59; RXN-9557)
   enzyme: 3-hydroxy cis vaccenoyl-[acp] dehydratase, encoded by fabZ (b0180); evidence: experimental, PMID 8910376
4. a cis-vaccen-2-enoyl-[acp] + NADH + H+ => a cis-vaccenoyl-[acp] + NAD+ (EC 1.3.1.9; RXN-9558)
   enzyme: cis-vaccen-2-enoyl-[acp] reductase, encoded by fabI (b1288); evidence: experimental, PMID 7592873. Note: A correction of the fatty acid synthesis defect in extracts of a fabI temperature-sensitive mutant was demonstrated. Addition of purified FabI restored the NADH-dependent elongation of long chain saturated and unsaturated acyl-ACPs [PMID 7592873].
5. a cis-vaccenoyl-[acp] + H2O => cis-vaccenate + a holo-[acyl-carrier protein] + H+ (EC 3.1.2.14; RXN-9555; location: periplasmic space (sensu Gram-negative Bacteria))
   enzyme: cis-vaccenoyl-[acp] thioesterase, encoded by tesA (b0494); evidence: experimental, PMID 4554913

Genes (6): fabF, fabG, fabZ, fabI, tesA, acpP
